Automatic matches of the figure's words to Homo sapiens gene names (unchecked): MMP7, MMP1, MMP2, CASP14, CASP1, MMP8, MMP3, CASP4, CASP5, CASP6, MMP17, CASP10, MMP21, MMP13, MMP14, MMP15, MMP19, BAK1, BCL2, CASP2, MMP9, MMP10, MMP20, CASP7, CASP8, MMP24, MMP23B, MMP27, MMP25, MMP16, CASP9, CASP12, MMP11, CASP3, MMP28, MMP12

Caption: GSPs decrease the expression of Bcl-2 while increasing the expression of Bak-1 and result in the enhancement of mitochondrial membrane permeability associated with the loss of mitochondrial membrane potential (MMP). Subsequently, the release of cytochrome c from mitochondria leads to the activation of caspase-9 and -3, finally resulting in apoptosis.
Paper: Grape Seed Proanthocyanidins (GSPs) Inhibit the Growth of Cervical Cancer by Inducing Apoptosis Mediated by the Mitochondrial Pathway. Qing Chen, et al. PLoS One. 2014;9(9):e107045. PMC4154836, F9
Pathway figure: Grape Seed Proanthocyanidins (GSPs) Inhibit the Growth of Cervical Cancer by Inducing Apoptosis Mediated by the Mitochondrial Pathway.
